YAP Signaling in Regulation of Programmed Cell Death and Drug Resistance in Cancer
Role of YAP Signaling in Regulation of Programmed Cell Death and Drug Resistance in Cancer. Wei Zhou, et al. Int J Biol Sci. 2024;20(1):15-28. PMC10750275, F7

Connection between YAP signaling and Autophagy. lncRNA ATB and SKIL can promote autophagy via YAP signaling. YAP signaling promotes autophagy through regulation of HMGB1, ATG5. On the other hand, YAP signaling inhibits autophagy via bcl-2, and PTEN/AKT pathway. YAP signaling could regulate carcinogenesis and chemosensitivity via autophagy.

Text mining of the figure suggests these Homo sapiens genes: SKIL, LNCRNA-ATB, HMGB1, ATG5, PTEN
